Pathway: D-alanine degradation
Organism: Escherichia coli O9:H4 (strain HS)

Class: Amino-acid degradation

Sub-pathway: NH(3) and pyruvate from D-alanine
Step 1 of 1: D-amino acid dehydrogenase, gene dadA (EcHS_A1292), UniProt A7ZZC3, EC 1.4.99.-
  a D-alpha-amino acid + A + H2O = a 2-oxocarboxylate + AH2 + NH4(+) [RHEA:18125]
  Cofactors: FAD
  Function: Oxidative deamination of D-amino acids.
